Abnormal Cardiac Structure and Function
Key event 2157, AOP-Wiki

Level of organisation: Organ

Part of:
- β2-Receptor agonist leading to Cardiomyopathy (AOP 557, as adverse outcome)